MNXR193084: reaction in the MetaNetX namespace

Reaction: CDP-4-dehydro-6-deoxy-alpha-D-gulose (MNXM1132319) = CDP-4-dehydro-6-deoxy-alpha-D-glucose (MNXM1370)
Mass and charge balanced.
EC numbers: 5.1.3.M8

The same reaction in each source database:
- MetaCyc RXN-21378: CDP-4-dehydro-6-deoxy-alpha-D-glucose <=> CDP-4-dehydro-6-deoxy-alpha-D-gulose
